Reaction: UDP-glucose:poly(ribitol-phosphate) beta-D-glucosyltransferase
KEGG reaction R06181

## Equation
G10558 + UDP-D-glucose <=> G10559 + UDP

## Enzymes
- poly(ribitol-phosphate) beta-glucosyltransferase (EC 2.4.1.53)

## Orthologs
- poly(ribitol-phosphate) beta-glucosyltransferase (tarQ, K22709)

## Comment
- Same as: R02716
